An enzyme

Reaction:
  ATP + H2O + Fe3+-dicitrate-[dicitrate-binding protein][side 1] = ADP + phosphate + Fe3+-dicitrate[side 2] + [dicitrate-binding protein][side 1]

Substrates:
  ATP; H2O; Fe3+-dicitrate-[dicitrate-binding protein][side 1]

Products:
  ADP; phosphate; Fe3+-dicitrate[side 2]; [dicitrate-binding protein][side 1]

Name of this enzyme: ABC-type ferric citrate transporter
EC 7.2.2.18
Class: Translocases > Catalysing the translocation of inorganic cations > Linked to the hydrolysis of a nucleoside triphosphate
Systematic name: ATP phosphohydrolase (ABC-type, iron(III) dicitrate-importing)
Also called: ferric citrate transporting ATPase; ferric citrate ABC transporter; fecBCDE (gene names)

Comment:
  An ATP-binding cassette (ABC) type transporter, characterized by the presence of two similar ATP-binding domains/proteins and two integral membrane domains/proteins. The enzyme from Escherichia coli interacts with a periplasmic substrate binding protein and mediates the high affinity uptake of Fe3+-citrate in the form of a mononuclear (containing one iron(III) ion and two citrate molecules) or dinuclear (containing 2 iron(III) ions) complexes.

Orthologs:
  ferric citrate transport system ATP-binding protein (fecE, K23184): E. coli fecE

History:
  EC 7.2.2.18 created 2000 as EC 3.6.3.34, part transferred 2018 to EC 7.2.2.18

References:
  Staudenmaier H et al. Nucleotide sequences of the fecBCDE genes and locations of the proteins suggest a periplasmic-binding-protein-dependent transport mechanism for iron(III) dicitrate in Escherichia coli. J Bacteriol 171:2626-33 (1989) PMID:2651410
  Banerjee S et al. FecB, a periplasmic ferric-citrate transporter from E. coli, can bind different forms of ferric-citrate as well as a wide variety of metal-free and metal-loaded  tricarboxylic acids. Metallomics 8:125-33 (2016) PMID:26600288
